Cisplatin (part 8 of 34)
Homo sapiens, Comparative Toxicogenomics Database, MeSH D002945

- SC-66 compound promotes the reaction [Cisplatin results in decreased expression of CCND1 protein] (PMID 34687144)
- [Cisplatin co-treated with jinfukang] results in decreased expression of CCND2 mRNA (PMID 27392435)
- [Cisplatin co-treated with Quercetin] results in increased expression of CCND2 mRNA (PMID 27514524)
- [Cisplatin co-treated with Quercetin] results in increased expression of CCND3 mRNA (PMID 27514524)
- acetyl-11-ketoboswellic acid promotes the reaction [Cisplatin results in decreased expression of CCNE1 protein] (PMID 32562082)
- CCNE1 protein affects the susceptibility to Cisplatin (PMID 16217747)
- CCNE1 results in increased susceptibility to Cisplatin (PMID 21103391)
- [Cisplatin co-treated with Quercetin] results in increased expression of CCNE1 mRNA (PMID 27514524)
- Cisplatin results in decreased activity of [CCNE1 protein binds to CDK2 protein] (PMID 21592546)
- CCNG2 protein affects the susceptibility to Cisplatin (PMID 16217747)
- [Cisplatin co-treated with jinfukang] results in increased expression of CCNG2 mRNA (PMID 27392435)
- [Cisplatin co-treated with jinfukang] results in decreased expression of CCNH mRNA (PMID 27392435)
- [Cisplatin co-treated with jinfukang] results in increased expression of CCNK mRNA (PMID 27392435)
- [Cisplatin co-treated with jinfukang] results in decreased expression of CCNT1 mRNA (PMID 27392435)
- [Cisplatin co-treated with jinfukang] results in increased expression of CCPG1 mRNA (PMID 27392435)
- [Cisplatin co-treated with jinfukang] results in increased expression of CCR7 mRNA (PMID 27392435)
- [Cisplatin co-treated with jinfukang] results in increased expression of CCS mRNA (PMID 27392435)
- CD151 protein results in decreased susceptibility to Cisplatin (PMID 16734730)
- [Cisplatin co-treated with jinfukang] results in decreased expression of CD163L1 mRNA (PMID 27392435)
- [Cisplatin co-treated with jinfukang] results in increased expression of CD22 mRNA (PMID 27392435)
- Cisplatin promotes the reaction [jinfukang results in decreased expression of CD274 mRNA] (PMID 27392435)
- jinfukang promotes the reaction [Cisplatin results in decreased expression of CD274 mRNA] (PMID 27392435)
- [Cisplatin co-treated with jinfukang] results in increased expression of CD302 mRNA (PMID 27392435)
- [Cisplatin co-treated with jinfukang] results in decreased expression of CD38 mRNA (PMID 27392435)
- CD4 mutant form inhibits the reaction [[Cisplatin co-treated with IL33] results in increased expression of CXCL1] (PMID 21949094)
- [Cisplatin co-treated with jinfukang] results in increased expression of CD40 mRNA (PMID 27392435)
- CD40LG protein results in decreased susceptibility to Cisplatin (PMID 16545138)
- CD44 gene mutant form results in decreased susceptibility to Cisplatin (PMID 21471434)
- CD44 protein results in decreased susceptibility to Cisplatin (PMID 21124918)
- [NEAT1 protein affects the susceptibility to Cisplatin] which affects the expression of CD44 protein (PMID 30291867)
- CD55 protein affects the susceptibility to Cisplatin (PMID 16217747)
- [Cisplatin co-treated with Etoposide] results in decreased expression of CD59 protein (PMID 21826740)
- [Cisplatin co-treated with jinfukang] results in decreased expression of CD59 mRNA (PMID 27392435)
- [Cisplatin co-treated with jinfukang] results in increased expression of CD68 mRNA (PMID 27392435)
- [Cisplatin results in decreased susceptibility to Cisplatin] which results in increased expression of CD69 mRNA (PMID 30871063)
- [Cisplatin co-treated with jinfukang] results in increased expression of CD82 mRNA (PMID 27392435)
- [Cisplatin co-treated with jinfukang] results in increased expression of CD83 mRNA (PMID 27392435)
- [Cisplatin co-treated with jinfukang] results in decreased expression of CD8A mRNA (PMID 27392435)
- [Cisplatin co-treated with jinfukang] results in increased expression of CDA mRNA (PMID 27392435)
- [Cisplatin co-treated with jinfukang] results in increased expression of CDAN1 mRNA (PMID 27392435)
- [Cisplatin co-treated with jinfukang] results in decreased expression of CDC14A mRNA (PMID 27392435)
- [Cisplatin co-treated with jinfukang] results in decreased expression of CDC20 mRNA (PMID 27392435)
- [Cisplatin co-treated with jinfukang] results in decreased expression of CDC25A mRNA (PMID 27392435)
- Cisplatin results in increased expression of and results in increased phosphorylation of CDC25C protein (PMID 20623183)
- ESR2 protein inhibits the reaction [Cisplatin results in increased expression of and results in increased phosphorylation of CDC25C protein] (PMID 20623183)
- Cisplatin promotes the reaction [jinfukang results in decreased expression of CDC26 mRNA] (PMID 27392435)
- jinfukang promotes the reaction [Cisplatin results in decreased expression of CDC26 mRNA] (PMID 27392435)
- [Cisplatin co-treated with Quercetin] results in increased expression of CDC42 mRNA (PMID 27514524)
- [Cisplatin results in decreased susceptibility to Cisplatin] which results in increased expression of CDC42 mRNA (PMID 30871063)
- [Piroxicam co-treated with Cisplatin] results in increased expression of CDC42 mRNA (PMID 21858171)
- [Cisplatin co-treated with jinfukang] results in increased expression of CDC42BPG mRNA (PMID 27392435)
- [Cisplatin co-treated with jinfukang] results in decreased expression of CDC42EP1 mRNA (PMID 27392435)
- [Cisplatin co-treated with jinfukang] results in decreased expression of CDC73 mRNA (PMID 27392435)
- Cisplatin promotes the reaction [Piroxicam results in decreased expression of CDCA3 mRNA] (PMID 21858171)
- [Cisplatin co-treated with jinfukang] results in increased expression of CDCA7 mRNA (PMID 27392435)
- Cisplatin inhibits the reaction [Piroxicam results in decreased expression of CDCA8 mRNA] (PMID 21858171)
- [CDH1 protein binds to ENTPD6 protein] which results in decreased susceptibility to Cisplatin (PMID 21519793)
- Cisplatin promotes the reaction [jinfukang results in increased expression of CDH1 mRNA] (PMID 27392435)
- Cisplatin promotes the reaction [SC-66 compound results in increased expression of CDH1 protein] (PMID 34687144)
- Cisplatin results in decreased expression of and results in decreased cleavage of CDH1 protein (PMID 21618587)
- jinfukang promotes the reaction [Cisplatin results in increased expression of CDH1 mRNA] (PMID 27392435)
- SC-66 compound promotes the reaction [Cisplatin results in increased expression of CDH1 protein] (PMID 34687144)
- [Cisplatin co-treated with jinfukang] results in increased expression of CDH17 mRNA (PMID 27392435)
- [Cisplatin co-treated with jinfukang] results in decreased expression of CDH2 mRNA (PMID 27392435)
- [Cisplatin results in decreased susceptibility to Cisplatin] which results in increased expression of CDH2 mRNA (PMID 30871063)
- [Cisplatin co-treated with jinfukang] results in increased expression of CDH24 mRNA (PMID 27392435)
- CDH3 protein affects the susceptibility to Cisplatin (PMID 16217747)
- Cisplatin promotes the reaction [jinfukang results in decreased expression of CDH4 mRNA] (PMID 27392435)
- jinfukang promotes the reaction [Cisplatin results in decreased expression of CDH4 mRNA] (PMID 27392435)
- [Cisplatin co-treated with jinfukang] results in increased expression of CDIP1 mRNA (PMID 27392435)
- (1,2-bis(1,2-benzisoselenazolone-3(2H)-ketone))ethane inhibits the reaction [Cisplatin results in increased phosphorylation of CDK1 protein] (PMID 20195699)
- acetyl-11-ketoboswellic acid affects the reaction [Cisplatin affects the phosphorylation of CDK1 protein] (PMID 32562082)
- CDK1 results in decreased susceptibility to Cisplatin (PMID 21849418)
- CDKN1A protein affects the reaction [Cisplatin affects the phosphorylation of CDK1 protein] (PMID 32562082)
- Cisplatin affects the reaction [Piroxicam results in decreased expression of CDK1 mRNA] (PMID 21858171)
- [Cisplatin co-treated with jinfukang] results in decreased expression of CDK14 mRNA (PMID 27392435)
- [Cisplatin co-treated with jinfukang] results in increased expression of CDK18 mRNA (PMID 27392435)
- acetyl-11-ketoboswellic acid inhibits the reaction [Cisplatin results in increased expression of CDK2 protein] (PMID 32562082)
- CDKN1A protein affects the reaction [acetyl-11-ketoboswellic acid inhibits the reaction [Cisplatin results in increased expression of CDK2 protein]] (PMID 32562082)
- Cisplatin affects the reaction [Piroxicam results in decreased expression of CDK2 mRNA] (PMID 21858171)
- [Cisplatin co-treated with Quercetin] results in increased expression of CDK2 mRNA (PMID 27514524)
- Cisplatin promotes the reaction [(1,2-bis(1,2-benzisoselenazolone-3(2H)-ketone))ethane results in decreased expression of CDK2 mRNA] (PMID 20195699)
- (1,2-bis(1,2-benzisoselenazolone-3(2H)-ketone))ethane inhibits the reaction [Cisplatin results in decreased expression of CDK4 protein] (PMID 20195699)
- acetyl-11-ketoboswellic acid inhibits the reaction [Cisplatin results in increased expression of CDK4 protein] (PMID 32562082)
- CDKN1A protein affects the reaction [acetyl-11-ketoboswellic acid inhibits the reaction [Cisplatin results in increased expression of CDK4 protein]] (PMID 32562082)
- Cisplatin promotes the reaction [(1,2-bis(1,2-benzisoselenazolone-3(2H)-ketone))ethane results in decreased expression of CDK4 mRNA] (PMID 20195699)
- [Cisplatin co-treated with jinfukang] results in increased expression of CDK5 mRNA (PMID 27392435)
- [Cisplatin co-treated with jinfukang] results in increased expression of CDK5RAP3 mRNA (PMID 27392435)
- [Cisplatin co-treated with jinfukang] results in decreased expression of CDK6 mRNA (PMID 27392435)
- Cisplatin promotes the reaction [(1,2-bis(1,2-benzisoselenazolone-3(2H)-ketone))ethane results in decreased expression of CDK6 mRNA] (PMID 20195699)
- [Cisplatin co-treated with jinfukang] results in decreased expression of CDKAL1 mRNA (PMID 27392435)
- [Cisplatin co-treated with jinfukang] results in decreased expression of CDKL3 mRNA (PMID 27392435)
- (1,2-bis(1,2-benzisoselenazolone-3(2H)-ketone))ethane inhibits the reaction [Cisplatin results in decreased expression of CDKN1A protein] (PMID 20195699)
- 2-hydroxy-1-naphthylaldehyde isonicotinoyl hydrazone inhibits the reaction [Cisplatin results in increased expression of and affects the localization of CDKN1A protein] (PMID 12807743)
- acetyl-11-ketoboswellic acid affects the reaction [Cisplatin affects the expression of CDKN1A protein] (PMID 32562082)
- acetyl-11-ketoboswellic acid promotes the reaction [Cisplatin results in increased expression of CDKN1A mRNA] (PMID 32562082)
- Acetylcysteine inhibits the reaction [Cisplatin results in increased expression of CDKN1A] (PMID 15496615)
- [Arsenic Trioxide co-treated with Cisplatin] results in increased expression of CDKN1A mRNA (PMID 29944906)
- CDKN1A protein affects the reaction [[acetyl-11-ketoboswellic acid co-treated with Cisplatin] results in increased expression of SQSTM1 protein] (PMID 32562082)
- CDKN1A protein affects the reaction [Cisplatin results in increased expression of SQSTM1 protein] (PMID 32562082)
- CDKN1A protein promotes the reaction [Cisplatin results in decreased expression of GPX4 mRNA] (PMID 39353481)
- CDKN1A protein promotes the reaction [Cisplatin results in decreased expression of GPX4 protein] (PMID 39353481)
- CDKN1A protein promotes the reaction [Cisplatin results in increased expression of NCOA4 mRNA] (PMID 39353481)
- CDKN1A protein promotes the reaction [Cisplatin results in increased expression of NCOA4 protein] (PMID 39353481)
- CDKN1A protein promotes the reaction [Cisplatin results in increased expression of TP53 mRNA] (PMID 39353481)
- CDKN1A protein results in increased susceptibility to Cisplatin (PMID 21087528)
- CDKN1A results in increased susceptibility to Cisplatin (PMID 21858171)
- CDKN1A results in increased susceptibility to [Cisplatin co-treated with Piroxicam] (PMID 21858171)
- [Cisplatin co-treated with CDKN1A protein] results in increased expression of DFFB mRNA (PMID 18483502)
- [Cisplatin co-treated with CDKN1A protein] results in increased expression of GADD45A mRNA (PMID 18483502)
- [Cisplatin co-treated with CDKN1A protein] results in increased expression of MYD88 mRNA (PMID 18483502)
- [Cisplatin co-treated with CDKN1A protein] results in increased expression of TNFRSF9 mRNA (PMID 18483502)
- [Cisplatin co-treated with fisetin] results in increased expression of CDKN1A protein (PMID 21216935)
- [Cisplatin co-treated with Paclitaxel] results in increased expression of CDKN1A mRNA (PMID 20705681)
- [Cisplatin co-treated with Pemetrexed co-treated with Valproic Acid] results in increased expression of CDKN1A protein (PMID 19351772)
- [Cisplatin co-treated with Pemetrexed co-treated with Vorinostat] results in increased expression of CDKN1A protein (PMID 19351772)
- [Cisplatin co-treated with Pemetrexed] results in increased expression of CDKN1A protein (PMID 19351772)
- [Cisplatin co-treated with Piroxicam] affects the localization of CDKN1A protein (PMID 21858171)
- [Cisplatin co-treated with Piroxicam] results in decreased expression of CDKN1A protein (PMID 21858171)
- [Cisplatin co-treated with S63845] results in increased expression of CDKN1A mRNA (PMID 37760451)
- [Cisplatin co-treated with TP73 protein] results in increased expression of CDKN1A protein (PMID 20100536)
- Cisplatin inhibits the reaction [(1,2-bis(1,2-benzisoselenazolone-3(2H)-ketone))ethane results in increased expression of CDKN1A mRNA] (PMID 20195699)
- Cisplatin inhibits the reaction [TP53 protein results in increased expression of CDKN1A protein] (PMID 19548002)
- Cisplatin promotes the reaction [2,2-bis(hydroxymethyl)-1-azabicyclo(2,2,2,)octan-3-one results in increased expression of CDKN1A mRNA] (PMID 21109480)
- Cisplatin promotes the reaction [2,2-bis(hydroxymethyl)-1-azabicyclo(2,2,2,)octan-3-one results in increased expression of CDKN1A protein] (PMID 21109480)
- Cisplatin promotes the reaction [nutlin 3 results in increased expression of CDKN1A mRNA] (PMID 21109480)
- Cisplatin promotes the reaction [nutlin 3 results in increased expression of CDKN1A protein] (PMID 21109480)
- Cisplatin promotes the reaction [TP53 protein results in increased expression of CDKN1A mRNA] (PMID 21489989)
- Cisplatin results in increased activity of and results in increased expression of CDKN1A protein (PMID 21624110)
- Cisplatin results in increased expression of and affects the localization of CDKN1A protein (PMID 12807743)
- Deferoxamine inhibits the reaction [Cisplatin results in increased expression of CDKN1A mRNA] (PMID 39353481)
- Deferoxamine inhibits the reaction [Cisplatin results in increased expression of CDKN1A protein] (PMID 39353481)
- [eprenetapopt co-treated with Cisplatin co-treated with Oxygen deficiency] results in increased expression of CDKN1A mRNA (PMID 29690507)
- [eprenetapopt co-treated with Cisplatin] results in increased expression of CDKN1A mRNA (PMID 29690507)
- MAPK15 protein affects the reaction [Cisplatin results in increased expression of CDKN1A protein] (PMID 36425765)
- MCL1 protein affects the reaction [Cisplatin results in increased expression of CDKN1A mRNA] (PMID 37760451)
- Nicotine inhibits the reaction [Cisplatin results in increased expression of CDKN1A protein] (PMID 16601104)
- Noscapine promotes the reaction [Cisplatin results in increased expression of CDKN1A protein] (PMID 20674069)
- nutlin 3 promotes the reaction [Cisplatin results in increased activity of and results in increased expression of CDKN1A protein] (PMID 21624110)
- [Oxygen deficiency co-treated with Cisplatin] results in increased expression of CDKN1A mRNA (PMID 29690507)
- [Piroxicam co-treated with Cisplatin] results in increased expression of CDKN1A mRNA (PMID 21858171)
- RAD23B mutant form inhibits the reaction [Cisplatin results in increased expression of CDKN1A protein] (PMID 21742020)
- TP53 affects the reaction [Cisplatin results in increased activity of and results in increased expression of CDKN1A protein] (PMID 21624110)
- TP53 affects the reaction [nutlin 3 promotes the reaction [Cisplatin results in increased activity of and results in increased expression of CDKN1A protein]] (PMID 21624110)
- TP53 protein affects the reaction [Cisplatin results in increased expression of CDKN1A mRNA] (PMID 29690507)
- TP53 protein affects the reaction [[Oxygen deficiency co-treated with Cisplatin] results in increased expression of CDKN1A mRNA] (PMID 29690507)
- TP53 protein promotes the reaction [Cisplatin results in increased expression of CDKN1A protein] (PMID 29471073)
- Y 27632 inhibits the reaction [Cisplatin results in increased expression of CDKN1A mRNA] (PMID 20878077)
- acetyl-11-ketoboswellic acid affects the reaction [Cisplatin affects the expression of CDKN1B protein] (PMID 32562082)
- acetyl-11-ketoboswellic acid promotes the reaction [Cisplatin results in increased expression of CDKN1B mRNA] (PMID 32562082)
- CDKN1B results in decreased susceptibility to Cisplatin (PMID 21652059)
- [Cisplatin co-treated with Quercetin] results in increased expression of CDKN1B mRNA (PMID 27514524)
- Cisplatin promotes the reaction [Bortezomib results in increased expression of CDKN1B protein] (PMID 19636294)
- Cisplatin promotes the reaction [MIR630 mRNA results in increased expression of CDKN1B protein] (PMID 20145152)
- [Cisplatin results in decreased susceptibility to Cisplatin] which results in increased expression of CDKN1B mRNA (PMID 30871063)
- Sirolimus promotes the reaction [Cisplatin results in increased expression of CDKN1B mRNA] (PMID 21092744)
- [Cisplatin co-treated with cordycepin] results in increased expression of CDKN1BA protein (PMID 33520990)
- [Cisplatin co-treated with Quercetin] results in increased expression of CDKN2A mRNA (PMID 27514524)
- [Cisplatin results in decreased susceptibility to Cisplatin] which results in increased expression of CDKN2A mRNA (PMID 30871063)
- CDKN2AIP protein affects the susceptibility to Cisplatin (PMID 16217747)
- Cisplatin promotes the reaction [jinfukang results in decreased expression of CDKN2AIP mRNA] (PMID 27392435)
- jinfukang promotes the reaction [Cisplatin results in decreased expression of CDKN2AIP mRNA] (PMID 27392435)
- [Cisplatin co-treated with Quercetin] results in increased expression of CDKN2B mRNA (PMID 27514524)
- CDKN2B-AS1 results in decreased susceptibility to Cisplatin (PMID 28117929)
- [Piroxicam co-treated with Cisplatin] results in decreased expression of CDKN3 mRNA (PMID 21858171)
- [Cisplatin co-treated with jinfukang] results in increased expression of CDNF mRNA (PMID 27392435)
- [Cisplatin co-treated with jinfukang] results in increased expression of CDT1 mRNA (PMID 27392435)
- [Cisplatin co-treated with jinfukang] results in decreased expression of CDV3 mRNA (PMID 27392435)
- [Cisplatin co-treated with jinfukang] results in increased expression of CEACAM1 mRNA (PMID 27392435)
- [Cisplatin co-treated with Paclitaxel] results in increased expression of CEACAM1 mRNA (PMID 20705681)
- [Cisplatin co-treated with jinfukang] results in decreased expression of CEACAM16 mRNA (PMID 27392435)
- [Cisplatin co-treated with jinfukang] results in decreased expression of CEACAM19 mRNA (PMID 27392435)
- [Cisplatin co-treated with jinfukang] results in increased expression of CEBPA-DT mRNA (PMID 27392435)
- Cisplatin promotes the reaction [Piroxicam results in increased expression of CEBPB mRNA] (PMID 21858171)
- Cisplatin promotes the reaction [Piroxicam results in decreased expression of CEBPG mRNA] (PMID 21858171)
- [Cisplatin co-treated with jinfukang] results in increased expression of CEBPZOS mRNA (PMID 27392435)
- [Cisplatin co-treated with jinfukang] results in decreased expression of CELF6 mRNA (PMID 27392435)
- CELSR2 protein affects the susceptibility to Cisplatin (PMID 16217747)
- [Cisplatin co-treated with jinfukang] results in decreased expression of CELSR3 mRNA (PMID 27392435)
- [Cisplatin co-treated with jinfukang] results in increased expression of CEMP1 mRNA (PMID 27392435)
- [Cisplatin co-treated with jinfukang] results in decreased expression of CENPA mRNA (PMID 27392435)
- [Piroxicam co-treated with Cisplatin] results in decreased expression of CENPA mRNA (PMID 21858171)
- [Cisplatin co-treated with jinfukang] results in decreased expression of CENPC1 mRNA (PMID 27392435)
- [Cisplatin co-treated with jinfukang] results in decreased expression of CENPF mRNA (PMID 27392435)
- [Cisplatin co-treated with jinfukang] results in increased expression of CENPS mRNA (PMID 27392435)
- [Cisplatin co-treated with jinfukang] results in increased expression of CENPW mRNA (PMID 27392435)
- [Cisplatin co-treated with jinfukang] results in decreased expression of CEP112 mRNA (PMID 27392435)
- [Cisplatin co-treated with jinfukang] results in increased expression of CEP131 mRNA (PMID 27392435)
- [Cisplatin co-treated with jinfukang] results in decreased expression of CEP135 mRNA (PMID 27392435)
- [Cisplatin co-treated with jinfukang] results in increased expression of CEP170B mRNA (PMID 27392435)
- [Cisplatin co-treated with jinfukang] results in decreased expression of CEP295NL mRNA (PMID 27392435)
- [Cisplatin co-treated with jinfukang] results in increased expression of CEP76 mRNA (PMID 27392435)
- [Cisplatin co-treated with jinfukang] results in increased expression of CERS1 mRNA (PMID 27392435)
- CERS4 affects the susceptibility to Cisplatin (PMID 15756446)
- CES2 protein affects the susceptibility to Cisplatin (PMID 16217747)
- [Cisplatin co-treated with jinfukang] results in increased expression of CES2 mRNA (PMID 27392435)
- [Piroxicam co-treated with Cisplatin] results in decreased expression of CES2 mRNA (PMID 21858171)
- [Cisplatin co-treated with jinfukang] results in increased expression of CFAP107 mRNA (PMID 27392435)
- [Cisplatin co-treated with jinfukang] results in decreased expression of CFAP119 mRNA (PMID 27392435)
- [Cisplatin co-treated with jinfukang] results in increased expression of CFAP144 mRNA (PMID 27392435)
- [Cisplatin co-treated with jinfukang] results in increased expression of CFAP251 mRNA (PMID 27392435)
- [Cisplatin co-treated with jinfukang] results in increased expression of CFAP44 mRNA (PMID 27392435)
- [Cisplatin co-treated with jinfukang] results in increased expression of CFAP68 mRNA (PMID 27392435)
- [Cisplatin co-treated with jinfukang] results in decreased expression of CFAP69 mRNA (PMID 27392435)
- [Cisplatin co-treated with jinfukang] results in increased expression of CFAP74 mRNA (PMID 27392435)
- [Cisplatin co-treated with jinfukang] results in increased expression of CFAP96 mRNA (PMID 27392435)
- [Cisplatin co-treated with jinfukang] results in increased expression of CFD mRNA (PMID 27392435)
- [Cisplatin co-treated with jinfukang] results in increased expression of CFH mRNA (PMID 27392435)
- [Cisplatin co-treated with jinfukang] results in increased expression of CFHR3 mRNA (PMID 27392435)
- [Cisplatin results in decreased expression of CFLAR protein] which results in increased susceptibility to TNFSF10 protein (PMID 20876774)
- [Cisplatin results in decreased susceptibility to Cisplatin] which results in increased expression of CFLAR mRNA (PMID 30871063)
- [Cisplatin co-treated with jinfukang] results in decreased expression of CFP mRNA (PMID 27392435)
- [Cisplatin co-treated with jinfukang] results in increased expression of CGB7 mRNA (PMID 27392435)
- [Cisplatin co-treated with jinfukang] results in decreased expression of CGB8 mRNA (PMID 27392435)
- [Cisplatin co-treated with jinfukang] results in decreased expression of CGN mRNA (PMID 27392435)
- [Cisplatin co-treated with jinfukang] results in increased expression of CGREF1 mRNA (PMID 27392435)
- [Cisplatin co-treated with jinfukang] results in increased expression of CHAC1 mRNA (PMID 27392435)
- [Cisplatin co-treated with jinfukang] results in decreased expression of CHAC2 mRNA (PMID 27392435)
- [Cisplatin co-treated with jinfukang] results in decreased expression of CHASERR mRNA (PMID 27392435)
- [Cisplatin co-treated with jinfukang] results in increased expression of CHCHD10 mRNA (PMID 27392435)
- [Cisplatin co-treated with jinfukang] results in decreased expression of CHCHD6 mRNA (PMID 27392435)
- [Cisplatin co-treated with jinfukang] results in decreased expression of CHD7 mRNA (PMID 27392435)
- 3-amino-6-(4-(methylsulfonyl)phenyl)-N-phenylpyrazine-2-carboxamide inhibits the reaction [Cisplatin results in increased phosphorylation of CHEK1 protein] (PMID 37802411)
- CHEK1 mutant form promotes the reaction [TP53 mutant form results in increased susceptibility to Cisplatin] (PMID 21875941)
- Cisplatin results in increased phosphorylation of and results in increased activity of CHEK1 protein (PMID 21107699, 21875941)
- ERCC6 protein inhibits the reaction [Cisplatin results in increased activity of CHEK1 protein] (PMID 21324906)
- ESR2 protein inhibits the reaction [Cisplatin results in increased phosphorylation of CHEK1 protein] (PMID 20623183)
- Lovastatin inhibits the reaction [Cisplatin results in increased phosphorylation of CHEK1 protein] (PMID 21356574)
- PTEN protein affects the reaction [Cisplatin results in increased phosphorylation of CHEK1 protein] (PMID 37802411)
- RRM2 mutant form promotes the reaction [TP53 mutant form promotes the reaction [Cisplatin results in increased phosphorylation of and results in increased activity of CHEK1 protein]] (PMID 21875941)
- TP53 mutant form promotes the reaction [Cisplatin results in increased phosphorylation of and results in increased activity of CHEK1 protein] (PMID 21875941)
- 3-amino-6-(4-(methylsulfonyl)phenyl)-N-phenylpyrazine-2-carboxamide inhibits the reaction [Cisplatin results in increased phosphorylation of CHEK2 protein] (PMID 37802411)
- [Cisplatin results in decreased susceptibility to Cisplatin] which results in increased expression of CHEK2 mRNA (PMID 30871063)
- Cisplatin results in increased phosphorylation of and results in increased activity of CHEK2 protein (PMID 21107699)
- ERCC6 protein inhibits the reaction [Cisplatin results in increased activity of CHEK2 protein] (PMID 21324906)
- MSH2 protein promotes the reaction [Cisplatin results in increased phosphorylation of CHEK2 protein] (PMID 21285353)
- CHFR protein affects the susceptibility to [Cisplatin co-treated with Erlotinib Hydrochloride] (PMID 20705357)
- CHI3L1 results in decreased susceptibility to Cisplatin (PMID 20506295)
- [Cisplatin co-treated with jinfukang] results in decreased expression of CHIC2 mRNA (PMID 27392435)
- [Cisplatin co-treated with jinfukang] results in decreased expression of CHKB-CPT1B mRNA (PMID 27392435)
- [Cisplatin co-treated with jinfukang] results in increased expression of CHKB-DT mRNA (PMID 27392435)
- [Cisplatin co-treated with jinfukang] results in decreased expression of CHN1 mRNA (PMID 27392435)
- [Cisplatin co-treated with jinfukang] results in decreased expression of CHRAC1 mRNA (PMID 27392435)
- [Cisplatin co-treated with jinfukang] results in decreased expression of CHRNA10 mRNA (PMID 27392435)
- [Cisplatin co-treated with jinfukang] results in increased expression of CHRNE mRNA (PMID 27392435)
- [Cisplatin co-treated with jinfukang] results in increased expression of CHST1 mRNA (PMID 27392435)
- [Cisplatin co-treated with jinfukang] results in increased expression of CHST12 mRNA (PMID 27392435)
- [Cisplatin co-treated with jinfukang] results in increased expression of CHST14 mRNA (PMID 27392435)
- [Piroxicam co-treated with Cisplatin] results in decreased expression of CHST5 mRNA (PMID 21858171)
- [Cisplatin co-treated with jinfukang] results in decreased expression of CHTOP mRNA (PMID 27392435)
- [Cisplatin co-treated with Quercetin] results in increased expression of CHUK mRNA (PMID 27514524)
- [Cisplatin co-treated with jinfukang] results in increased expression of CIDEC mRNA (PMID 27392435)
- [Cisplatin co-treated with jinfukang] results in decreased expression of CIDECP1 mRNA (PMID 27392435)
- CILP protein affects the susceptibility to Cisplatin (PMID 16217747)
- [Cisplatin co-treated with jinfukang] results in decreased expression of CILP2 mRNA (PMID 27392435)
- [Cisplatin co-treated with jinfukang] results in increased expression of CIMAP1C mRNA (PMID 27392435)
- [Cisplatin co-treated with jinfukang] results in decreased expression of CIRSR mRNA (PMID 27392435)
- [Cisplatin co-treated with jinfukang] results in increased expression of CITED1 mRNA (PMID 27392435)
- CITED2 mutant form promotes the reaction [Cisplatin results in increased cleavage of PARP1 protein] (PMID 21660965)
- CITED2 mutant form promotes the reaction [Cisplatin results in increased expression of and results in increased acetylation of TP53 protein] (PMID 21660965)
- CITED2 mutant form promotes the reaction [Cisplatin results in increased phosphorylation of TP53 protein] (PMID 21660965)
- CITED2 results in decreased susceptibility to Cisplatin (PMID 21660965)
- [CITED2 results in decreased susceptibility to Cisplatin] which results in decreased cleavage of PARP1 protein (PMID 21660965)
- [CITED2 results in decreased susceptibility to Cisplatin] which results in decreased expression of and results in decreased acetylation of TP53 protein (PMID 21660965)
- [CITED2 results in decreased susceptibility to Cisplatin] which results in decreased phosphorylation of TP53 protein (PMID 21660965)
- pifithrin inhibits the reaction [CITED2 mutant form promotes the reaction [Cisplatin results in increased expression of TP53 protein]] (PMID 21660965)
- TP53 affects the reaction [CITED2 results in decreased susceptibility to Cisplatin] (PMID 21660965)
- [Cisplatin co-treated with jinfukang] results in decreased expression of CITED4 mRNA (PMID 27392435)
- Cisplatin inhibits the reaction [Piroxicam results in increased expression of CIZ1 mRNA] (PMID 21858171)
